# polysaccharide biosynthesis/export protein ExoF
KEGG ortholog K16552
Symbol: exoF
